Pantothenate and coenzyme A biosynthesis III

Organism: Oryza sativa
Source: Plant Reactome R-OSA-1119394

Parent pathway: Cofactor biosyntheses

pantothenate and coenzyme A biosynthesis III
Developed by Gramene.org

Steps in order:

(1) 2-dehydropantolactone reductase (A-specific)
2-oxopantoyl lactone is converted into pantoyl lactone by enzymatic activity of an unknown gene product.
Equation: NADPH + 2-oxopantoyl lactone + H+ -> NADP+ + pantoyl lactone
Compartment: cytosol
Where:
  2-oxopantoyl lactone = 2-dehydropantolactone
  pantoyl lactone = (R)-pantolactone
Leads to: step 2

(2) pantoyl lactone+beta-alanine->pantothenate
Pantoyl lactone is combined with Beta-alanine by Pantoate--beta-alanine ligase to create pantothenate.
Equation: pantoyl lactone + b-Ala -> PanK
Compartment: cytosol
Catalyst: pantoate--beta-alanine ligase (LOC_OS03G63490.1) (PANC), pantoate-beta-alanine ligase activity (EC 6.3.2.1)
Where:
  b-Ala = beta-alanine zwitterion
  PanK = (R)-pantothenate
Leads to: step 3

(3) Pantothenate kinase
Pantothenate is converted into D-4'-phosphopantothenate by enzymatic activity of Pantothenate kinase.
Equation: PanK + ATP -> ADP + PPanK
Compartment: cytosol
Catalyst: Pantothenate kinase.
Where:
  PPanK = (R)-4'-phosphonatopantothenate(3-)
  Pantothenate kinase. = any of pantothenate kinase 4 (LOC_OS06G21980.1) (Os06g0325500), pantothenate kinase (LOC_OS09G36270.1) (LOC127784391), pantothenate kinase (LOC_OS06G10520.1) (Os06g0207000), pantothenate kinase (LOC_OS09G32820.1) (Os09g0505800), pantothenate kinase (LOC_OS08G41790.1) (Os08g0530000)
Follows, from another pathway: Pantoate--beta-alanine ligase (in Pantothenate biosynthesis I)
Leads to: step 4

(4) Phosphopantothenate--cysteine ligase
D-4'-phosphopantothenate is converted into R-4'-phosphpantenoyl-L-cysteine by enzymatic activity of an unknown gene product.
Equation: L-Cys + CTP + PPanK -> PPi + CMP + PPC
Compartment: cytosol
Where:
  L-Cys = L-cysteine zwitterion
  CMP = cytidine 5'-monophosphate(2-)
  PPC = N-[(R)-4-phosphonatopantothenoyl]-L-cysteinate(3-)
Leads to: step 5

(5) Phosphopantothenoylcysteine decarboxylase
R-4'-phosphopantothenoyl-L-cysteine is converted into pantetheine 4'-phosphate by enzymatic activity of an unknown gene product.
Equation: PPC -> CO2 + PPANT
Compartment: cytosol
Where:
  PPANT = D-pantetheine 4'-phosphate(2-)
Leads to: step 6

(6) Pantetheine-phosphate adenylyltransferase
Pantetheine 4'-phosphate is converted into dephospho-CoA by enzymatic activity of Pantetheine-phosphate adenylyltransferase.
Equation: ATP + PPANT -> DP-CoA + PPi
Compartment: cytosol
Catalyst: Pantetheine-phosphate adenylyltransferase.
Where:
  DP-CoA = 3'-dephospho-CoA(2-)
  Pantetheine-phosphate adenylyltransferase. = any of Pantetheine-phosphate adenylyltransferase (LOC_OS03G42730.1), Pantetheine-phosphate adenylyltransferase (LOC_OS10G38890.1)
Leads to: step 7

(7) Dephospho-CoA kinase
Dephospho-CoA is converted into coenzyme A by enzymatic activity of an unknown gene product.
Equation: DP-CoA + ATP -> CoA-SH + ADP
Compartment: cytosol
Where:
  CoA-SH = coenzyme A(4-)

Genes (7): LOC_OS03G42730, LOC_OS10G38890, Os06g0207000, Os06g0325500, Os08g0530000, Os09g0505800, PANC
Oryza glaberrima genes: LOC127784391